CPD-17523 (cpd36125) in ModelSEED biochemistry

formula C25H49NO8PR, charge 0; SMILES *C(=O)O[C@H](COC(=O)CCCCCCCCCCCCCCC)COP(=O)([O-])OCC[N+](C)(C)C

Synonyms: 1-hexadecanoyl-2-acyl-sn-glycero-3-phosphocholine; 1-hexadecanoyl-2-acyl-sn-phosphatidylcholine; 1-palmitoyl-2-acyl-sn-phosphatidylcholine; a 1-palmitoyl-2-acyl-sn-glycero-3-phosphocholine; a 1-palmitoyl-2-acyl-phosphatidylcholine

MetaCyc CPD-17523; ChEBI 77369

Formed in:
- 1,2-dihexadecanoyl-sn-glycero-3-phosphocholine + a 2-acyl-sn-glycero-3-phosphocholine <=> CPD-17523 + 2-hexadecanoyl-sn-glycero-3-phosphocholine (rxn51378)
- CDPcholine + a 1-palmitoyl-2-acyl-sn-glycerol <=> CMP + H+ + CPD-17523 (rxn60299)
Consumed in:
- Lipid IIA + CPD-17523 <=> 2-Acylglycero-Phosphocholines + lipid IIB (rxn42289, EC 2.3.1.251)
- Diphosphoryl hexaacyl lipid A + CPD-17523 <=> hepta-acylated KDO(2)-lipid (A) + 2-Acylglycero-Phosphocholines (rxn45024)
- Lipid IV(A) + CPD-17523 <=> 2-Acylglycero-Phosphocholines + lipid IVB (rxn45459)
- H2O + CPD-17523 <=> H+ + Palmitate + a 2-acyl-sn-glycero-3-phosphocholine (rxn51191)
- Cerebrosterol + CPD-17523 <=> 1-Palmitoylglycerophosphocholine + (24S)-24-hydroxycholesterol ester (rxn51681)
- Diphosphoryl hexaacyl lipid A + CPD-17523 <=> Diphosphoryl heptaacyl lipid A + a 2-acyl-sn-glycero-3-phosphocholine (rxn52360)
- Lipid IV(A) + CPD-17523 <=> lipid IVB + a 2-acyl-sn-glycero-3-phosphocholine (rxn52361)
- CPD-17523 + lipid IIA <=> a 2-acyl-sn-glycero-3-phosphocholine + lipid IIB (rxn52362)
- Cholesterol + CPD-17523 <=> Cholesterol ester + 1-Palmitoylglycerophosphocholine (rxn53502)
- L-1-PHOSPHATIDYL-ETHANOLAMINE + CPD-17523 <=> H+ + 2-Acylglycero-Phosphocholines + N-hexadecanoyl-1,2-diacyl-sn-glycero-3-phosphoethanolamine (rxn57392)
- kdo2-lipid a + CPD-17523 <=> 2-Acylglycero-Phosphocholines + hepta-acylated Kdo2 lipid A (E. coli) (rxn58948)